Automatic matches of the figure's words to Homo sapiens gene names (unchecked): MMP9, MMP2, MMP14, MMP11, TH, CDKN1B

Caption: a | Tadpole-to-adult intestinal epithelium remodelling during Xenopus laevis morphogenesis. In the pre-metamorphosis tadpole, the small intestine consists of a single layer of larval epithelium (also known as typhlosole), connective tissue and a thin muscle layer. During metamorphosis, thyroid hormone (TH) is produced in high levels, inducing the release of matrix metalloproteinase 11 (MMP11) by stromal cells to trigger apoptosis of larval epithelial cells. At the same time, proliferating stem and progenitor cells give rise to new adult epithelial cells that replace the larval epithelium. During metamorphosis, the basement membrane and the muscle layer are thicker. The levels of other MMPs, such as MMP2 and/or MMP9 and MMP14, increase during tadpole metamorphosis after epithelial cell death, suggesting that they may have a role post-apoptosis. At the end of metamorphosis, the differentiated adult intestine becomes capable of self-renewal and forms a multiply folded epithelium, similar to the mammalian adult intestine.b–d | Intestinal epithelium remodelling in other vertebrates. Laminin distribution during mammalian intestine development determines small intestine and colon architecture. The basement membrane of villi in the intestine is composed mainly of laminin 511 α5 chain. In mice, a lack of laminin 511 in the intestinal basement membrane leads to a compensatory deposition of colonic laminins (laminin 111 and laminin 411), which results in the transformation of the small intestinal to a tissue with a colon-like mucosal structure that shows high levels of cell proliferation, low levels of the cell cycle inhibitor cyclin-dependent kinase inhibitor B (CDKN1B), and higher numbers of goblet cells (part b). RGD-dependent substrates such as fibronectin can bind to α8β1 integrin. This anchorage prevents anoikis in undifferentiated human intestinal epithelial crypt (HIEC) cells through the recruitment of vinculin and the activation of the PI3K–AKT signalling pathway (part c). Collagen VI is produced by HIEC cells and regulates fibronectin assembly by restraining cell–fibronectin interactions, which influences cell functions such as migration. A lack of collagen VI leads to recruitment of tensin at the fibrillar adhesion points via the activation of myosin light chain kinases (MLCKs), which mediate actomyosin contractility, extensive fibrillogenesis and cell migration (part d). FAK, focal adhesion kinase. Figure part a modified from Establishment of intestinal stem cell niche during amphibian metamorphosis. Curr. Top. Dev. Biol Volume 103. Chapter 11. Pages 305–327. 2013. With permission from Elsevier.
Paper: Remodelling the extracellular matrix in development and disease. Caroline Bonnans, et al. Nat Rev Mol Cell Biol. ;15(12):786-801. PMC4316204, F2
Pathway figure: Remodelling the extracellular matrix in development and disease
